Organism: Escherichia coli K-12 MG1655
General function: translation
Specific function: Binds mRNA; thus facilitating recognition of the initiation point. It is needed to translate mRNA with a short Shine-Dalgarno (SD) purine-rich sequence.

## Gene Ontology
Function: cytoplasm; cytosolic small ribosomal subunit; membrane; mRNA binding; negative regulation of cytoplasmic translation; RNA binding; structural constituent of ribosome; translation

Protein: 30S ribosomal protein S1 (rpsA, b0911, UniProt P0AG67)